Enzyme: acetoacetate decarboxylase
EC 4.1.1.4
Class: Lyases > Carbon-carbon lyases > Carboxy-lyases
Systematic name: acetoacetate carboxy-lyase (acetone-forming)
Also called: acetoacetic acid decarboxylase; acetoacetate carboxy-lyase

Reaction:
acetoacetate + H+ = acetone + CO2

Reactions in KEGG:
Acetoacetate <=> Acetone + CO2 (R01366)

Substrates:
acetoacetate; H+

Products:
acetone; CO2

Pathways:
Butanoate metabolism (map00650)
Metabolic pathways (map01100)

Orthologs:
acetoacetate decarboxylase (adc, K01574)

History:
EC 4.1.1.4 created 1961

References:
Davies R. Studies on the acetone-butanol fermentation: 4. Acetoacetic acid decarboxylase of Cl. acetobutylicum (BY). Biochem J 37:230-8 (1943) PMID:16747621
Zerner B et al. Acetoacetate decarboxylase. Preparation of the enzyme. Biochemistry 5:813-6 (1966) PMID:5911291
Ho MC et al. The origin of the electrostatic perturbation in acetoacetate decarboxylase. Nature 459:393-7 (2009) PMID:19458715
